# SLX9
Organism: Homo sapiens
Identifier: Q9NSI2
Protein name: Ribosome biogenesis protein SLX9 homolog

Regulation collected from pathway and interaction resources:
Signalling regulators without a cited paper, each acts on SLX9: MAPK1 [iPTMnet]
AR (Androgen receptor) regulates transcription of SLX9 [HTRIdb; PMID 20610535]
E2F4 (Transcription factor E2F4) regulates transcription of SLX9 [HTRIdb; PMID 17531812]
MYC (Myc proto-oncogene protein) regulates transcription of SLX9 [HTRIdb; PMID 18414489]

Intercellular roles and location: intracellular